Armc6 (MGI:MGI:1924063)
GO-CAM causal activity model. Organism: Mus musculus.

Annotated activities:
- Armc6 acts causally upstream of or within hematopoietic progenitor cell differentiation [PMID 24029230]
- Armc6 has no recorded molecular function [GO_REF:0000015]